Ubiquitin-protein ligase E3C (gene UBE3C, UniProt Q15386, HMDBP09330, locus 7q36.3)

Organism: Homo sapiens
Type: enzyme
EC: 2.3.2.26
Location: Nucleus (Potential)
General function: Involved in acid-amino acid ligase activity
Specific function: E3 ubiquitin-protein ligase that accepts ubiquitin from the E2 ubiquitin-conjugating enzyme UBE2D1 in the form of a thioester and then directly transfers the ubiquitin to targeted substrates. Can assemble unanchored poly-ubiquitin chains in either 'Lys-29'- or 'Lys-48'-linked polyubiquitin chains. Has preference for 'Lys-48' linkages. It can target itself for ubiquitination in vitro and may promote its own degradation in vivo
Domains: HECT (PF00632)

Associated metabolites:
Adenosine monophosphate; Pyrophosphate; Adenosine triphosphate; Phosphate

Gene Ontology:
Component: intracellular; cell part
Function: acid-amino acid ligase activity; ligase activity, forming carbon-nitrogen bonds; ligase activity; catalytic activity
Process: protein modification process; macromolecule modification; macromolecule metabolic process; metabolic process

References:
PMID 15489334, PMID 12690205, PMID 12853948, PMID 7584026, PMID 17323924, PMID 11278995, PMID 12692129, PMID 16341092, PMID 16601690